L-isoleucine biosynthesis in Clostridium botulinum (strain Eklund 17B / Type B)

Class: Amino-acid biosynthesis

Sub-pathway: L-isoleucine from 2-oxobutanoate
Step 2 of 4: Ketol-acid reductoisomerase (NADP(+)), gene ilvC (CLL_A0327), UniProt B2TIR4, EC 1.1.1.86
  (2R)-2,3-dihydroxy-3-methylbutanoate + NADP(+) = (2S)-2-acetolactate + NADPH + H(+) [RHEA:22068]
  (2R,3R)-2,3-dihydroxy-3-methylpentanoate + NADP(+) = (S)-2-ethyl-2-hydroxy-3-oxobutanoate + NADPH + H(+) [RHEA:13493]
  Cofactors: Mg(2+)
  Evidence for the pathway: by sequence model
Step 3 of 4: Dihydroxy-acid dehydratase, gene ilvD (CLL_A0325), UniProt B2TIR2, EC 4.2.1.9
  (2R)-2,3-dihydroxy-3-methylbutanoate => 3-methyl-2-oxobutanoate + H2O [RHEA:24809]
  (2R,3R)-2,3-dihydroxy-3-methylpentanoate => (S)-3-methyl-2-oxopentanoate + H2O [RHEA:27694]
  Cofactors: [2Fe-2S] cluster, Mg(2+)
  Function: Functions in the biosynthesis of branched-chain amino acids. Catalyzes the dehydration of (2R,3R)-2,3-dihydroxy-3-methylpentanoate (2,3-dihydroxy-3-methylvalerate) into 2-oxo-3-methylpentanoate (2-oxo-3-methylvalerate) and of (2R)-2,3-dihydroxy-3-methylbutanoate (2,3-dihydroxyisovalerate) into 2-oxo-3-methylbutanoate (2-oxoisovalerate), the penultimate precursor to L-isoleucine and L-valine, respectively.
  Evidence for the pathway: by sequence model
